Retina layer formation enabled by cct5 Drer
Organism: Danio rerio
Type: Gene Ontology causal activity model
Gene products: cct4, cct5

Activities:
1. activity of cct4 [mutant phenotype: PMID 36937198]
   is causally upstream of or within eye morphogenesis [mutant phenotype: PMID 36937198]
2. activity of cct5 [mutant phenotype: PMID 36937198]
   is causally upstream of or within retina layer formation [mutant phenotype: PMID 36937198]